isl1a (ZFIN:ZDB-GENE-980526-112)
Organism: Danio rerio
Type: Gene Ontology causal activity model

Annotated activities:
- isl1a acts causally upstream of or within axon extension [mutant phenotype: PMID 16672347]
- isl1a acts causally upstream of or within spinal cord motor neuron differentiation [mutant phenotype: PMID 25149090]
- isl1a acts causally upstream of or within endocrine pancreas development [mutant phenotype: PMID 23518338]
- isl1a acts causally upstream of or within not ventricular cardiac muscle cell differentiation [mutant phenotype: PMID 19395641]
- isl1a acts causally upstream of or within peripheral nervous system neuron axonogenesis [mutant phenotype: PMID 21108318]
- isl1a acts causally upstream of or within spinal cord association neuron differentiation [mutant phenotype: PMID 25149090]
- isl1a acts causally upstream of or within neuron development [mutant phenotype: PMID 22728160]
- isl1a acts causally upstream of or within neuron fate specification [mutant phenotype: PMID 25825735]
- isl1a acts causally upstream of or within exocrine pancreas development [genetic interaction: PMID 23518338]
- isl1a acts causally upstream of or within regulation of heart contraction [mutant phenotype: PMID 23455426]
- isl1a acts causally upstream of or within atrial cardiac muscle cell differentiation [mutant phenotype: PMID 19395641]
- isl1a acts causally upstream of or within pancreatic D cell development [mutant phenotype: PMID 23518338]
- isl1a acts causally upstream of or within GABAergic neuron differentiation [mutant phenotype: PMID 16672347]
- isl1a acts causally upstream of or within pancreatic A cell development [mutant phenotype: PMID 23518338]
- isl1a acts causally upstream of or within type B pancreatic cell development [mutant phenotype: PMID 23518338]
Other statements:
- isl1a (located in nucleus) [direct assay: PMID 16893913]